Text mining of the figure suggests these Homo sapiens genes: CYBB, NOX4, CYBA, NCF4, DUOX2, ACTA1, ACTA2, RAC1, NOX1, SRC, DSP, PTK2, DUOX1, NCF2, NOX3, NOX5, ACTC1, ACTG2, ACTB, NCF1, ACTG1

Caption: NADPH oxidase-derived ROS down-modulate protein tyrosine phosphatases, consequently increasing FAK phosphorylation. FAKY397 phosphorylation creates a high-affinity site for cSrc, as well as stimulates actin polymerization and focal adhesion stabilization, positively modulating cell motility, proliferation and survival. NADPH oxidase inhibition by DPI or NOX4 siRNA reduces ROS production, what probably leads to an increased protein tyrosine phosphatase activity, which, in turn, could inhibit focal adhesion formation/stabilization and induce MV3 human melanoma cells death.
Paper: Redox Modulation of FAK Controls Melanoma Survival - Role of NOX4. Cristiane Ribeiro-Pereira, et al. PLoS One. 2014;9(6):e99481. PMC4050056, Figure 9
Pathway figure: Redox Modulation of FAK Controls Melanoma Survival - Role of NOX4
